Tramadol NMDA Antagonist Action Pathway (PW128072)

Organism: Homo sapiens
Category: Drug Action

Description:
Tramadol is a centrally acting synthetic opioid agonist and SNRI used for the management of moderate to severe pain in adults. It is structurally related to codeine and morphine. It main mechanism of action is on mu-opioid receptors and SNRIs, but it also known to effect pain modulators such as adrenoreceptors, neurokinin receptors, voltage-gated sodium channels, capsaicin receptors, muscarinic receptors (M1 and M3), NMDA receptors, adenosine receptors, and nicotinic acetylcholine receptors. Tramadol diffuses across the blood-brain barrier after being absorbed by the intestine. It then inhibits NMDA receptors in the brain. This prevents glutamate from binding to NMDA receptors, which prevents calcium from entering the postsynaptic neuron which leads to hyperpolarization.

Proteins:
Glutamate [NMDA] receptor subunit epsilon-1 (GRIN2A, Q12879); Glutamate [NMDA] receptor subunit 3A (GRIN3A, Q8TCU5); Vesicular glutamate transporter 3 (SLC17A8, Q8NDX2); Voltage-dependent P/Q-type calcium channel subunit alpha-1A (CACNA1A, O00555); Glutaminase kidney isoform, mitochondrial (GLS, O94925); Glutamate [NMDA] receptor subunit epsilon-2 (GRIN2B, Q13224)

Compounds and other labels in the diagram:
Ammonia; Calcium; L-Glutamic acid; L-Glutamine; Tramadol; Water

References:
PMID 29126136, PMID 15845694, PMID 31004280